METTL21A: pathway-derived functional interactions
Reactome functional interaction network. Organism: Homo sapiens.

METTL21A acts on [catalysis] HSPA8.